MSN
Organism: Homo sapiens
Protein name: Moesin

Receptors in cell-cell communication lists:
1. PDPN (Podoplanin): listed by ICELLNET v2; PMID 17046996
2. SLC9A1 (Sodium/hydrogen exchanger 1): listed by NicheNet v2